Possible Homo sapiens genes, matched automatically to the figure's text: PRKAA1, PRKAA2, PRKAB1, PRKAB2, PRKAG1, PRKAG2, PRKAG3, GABPA, NFE2L2, KEAP1, GCLC

Caption: Schematic of the chondroprotective effect of luteolin via the AMPK/Nrf2 pathway. Luteolin protected chondrocytes against H2O2-induced oxidative stress and inflammation by increasing levels of phosphorylated AMPK and activating Nrf2, which translocates into the nucleus to increase the transcription and expression of Nrf2-target genes, such as HO-1, NQO1, and GCLC.
Paper: Luteolin Protects Chondrocytes from H2O2-Induced Oxidative Injury and Attenuates Osteoarthritis Progression by Activating AMPK-Nrf2 Signaling. Zhiqiang Zhou, et al. Oxid Med Cell Longev. 2022;2022:5635797. PMC8825676, F9
Pathway figure: Luteolin Protects Chondrocytes from H2O2-Induced Oxidative Injury and Attenuates Osteoarthritis Progression by Activating AMPK-Nrf2 Signaling
